Nitric oxide reduction in Aliivibrio salmonicida (strain LFI1238) (Vibrio salmonicida (strain LFI1238))

Class: Nitrogen metabolism

Member: Anaerobic nitric oxide reductase flavorubredoxin, gene norV (VSAL_I2199), UniProt B6EIL4
  Cofactors: Fe cation, FMN
  Location: Cytoplasm
  Function: Anaerobic nitric oxide reductase; uses NADH to detoxify nitric oxide (NO), protecting several 4Fe-4S NO-sensitive enzymes. Has at least 2 reductase partners, only one of which (NorW, flavorubredoxin reductase) has been identified. NO probably binds to the di-iron center; electrons enter from the NorW at rubredoxin and are transferred sequentially to the FMN center and the di-iron center. Also able to function as an aerobic oxygen reductase.
  Evidence for the pathway: by sequence model
